Participants:
- (7Z,10Z,13Z,16Z)-docosatetraenoyl-CoA [(7Z,10Z,13Z,16Z)-docosatetraenoyl-CoA(4−)]: CHEBI:73856; formula C43H66N7O17P3S, charge -4; SMILES CCCCC/C=C\C/C=C\C/C=C\C/C=C\CCCCCC(=O)SCCNC(=O)CCNC(=O)[C@H](O)C(C)(C)COP(=O)([O-])OP(=O)([O-])OC[C@H]1O[C@@H](n2cnc3c(N)ncnc32)[C@H](O)[C@@H]1OP(=O)([O-])[O-]
- malonyl-CoA [malonyl-CoA(5−)]: CHEBI:57384; formula C24H33N7O19P3S, charge -5; SMILES CC(C)(COP(=O)([O-])OP(=O)([O-])OC[C@H]1O[C@@H](n2cnc3c(N)ncnc32)[C@H](O)[C@@H]1OP(=O)([O-])[O-])[C@@H](O)C(=O)NCCC(=O)NCCSC(=O)CC(=O)[O-]
- H(+) [hydron]: CHEBI:15378; formula H, charge 1; SMILES [H+]
- (9Z,12Z,15Z,18Z)-3-oxotetracosatetraenoyl-CoA [(9Z,12Z,15Z,18Z)-3-oxotetracosatetraenoyl-CoA(4−)]: CHEBI:73857; formula C45H68N7O18P3S, charge -4; SMILES CCCCC/C=C\C/C=C\C/C=C\C/C=C\CCCCCC(=O)CC(=O)SCCNC(=O)CCNC(=O)[C@H](O)C(C)(C)COP(=O)([O-])OP(=O)([O-])OC[C@H]1O[C@@H](n2cnc3c(N)ncnc32)[C@H](O)[C@@H]1OP(=O)([O-])[O-]
- CO2 [carbon dioxide]: CHEBI:16526; formula CO2, charge 0; SMILES O=C=O
- CoA [coenzyme A(4−)]: CHEBI:57287; formula C21H32N7O16P3S, charge -4; SMILES CC(C)(COP(=O)([O-])OP(=O)([O-])OC[C@H]1O[C@@H](n2cnc3c(N)ncnc32)[C@H](O)[C@@H]1OP(=O)([O-])[O-])[C@@H](O)C(=O)NCCC(=O)NCCS
Reaction SMILES (left to right): CCCCC/C=C\C/C=C\C/C=C\C/C=C\CCCCCC(=O)SCCNC(=O)CCNC(=O)[C@H](O)C(C)(C)COP(=O)([O-])OP(=O)([O-])OC[C@H]1O[C@@H](N2C=NC3=C2N=CN=C3N)[C@H](O)[C@@H]1OP(=O)([O-])[O-].CC(C)(COP(=O)([O-])OP(=O)([O-])OC[C@H]1O[C@@H](N2C=NC3=C2N=CN=C3N)[C@H](O)[C@@H]1OP(=O)([O-])[O-])[C@@H](O)C(=O)NCCC(=O)NCCSC(=O)CC(=O)[O-].[H+]>>CCCCC/C=C\C/C=C\C/C=C\C/C=C\CCCCCC(=O)CC(=O)SCCNC(=O)CCNC(=O)[C@H](O)C(C)(C)COP(=O)([O-])OP(=O)([O-])OC[C@H]1O[C@@H](N2C=NC3=C2N=CN=C3N)[C@H](O)[C@@H]1OP(=O)([O-])[O-].O=C=O.CC(C)(COP(=O)([O-])OP(=O)([O-])OC[C@H]1O[C@@H](N2C=NC3=C2N=CN=C3N)[C@H](O)[C@@H]1OP(=O)([O-])[O-])[C@@H](O)C(=O)NCCC(=O)NCCS
Status: approved, chemically balanced.

Enzymes curated in Swiss-Prot (7 proteins, 5 organisms):
- Homo sapiens (Human): ELOVL4, Very long chain fatty acid elongase 4 (Q9GZR5; physiological direction left-to-right; by similarity); ELOVL2, Very long chain fatty acid elongase 2 (Q9NXB9; physiological direction left-to-right; experimental; PMID:11734209, PMID:12371743)
- Mus musculus (Mouse): Elovl4, Very long chain fatty acid elongase 4 (Q9EQC4; physiological direction left-to-right; experimental; PMID:22158834); Elovl2, Very long chain fatty acid elongase 2 (Q9JLJ4; physiological direction left-to-right; experimental; PMID:12371743, PMID:21106902)
- Rattus norvegicus (Rat): Elovl2, Very long chain fatty acid elongase 2 (D4A612; physiological direction left-to-right; experimental; PMID:22216341)
- Macaca fascicularis (Crab-eating macaque) (Cynomolgus monkey): ELOVL4, Very long chain fatty acid elongase 4 (Q95K73; physiological direction left-to-right; by similarity)
- Macaca mulatta (Rhesus macaque): ELOVL4, Very long chain fatty acid elongase 4 (Q3S8M4; physiological direction left-to-right; by similarity)

Literature: PMID:22216341, PMID:12371743, PMID:11734209

These participants make up RHEA:36479: (7Z,10Z,13Z,16Z)-docosatetraenoyl-CoA + malonyl-CoA + H(+) = (9Z,12Z,15Z,18Z)-3-oxotetracosatetraenoyl-CoA + CO2 + CoA
Specific form of: a long-chain fatty acyl-CoA + malonyl-CoA + H(+) = a long-chain 3-oxo-fatty acyl-CoA + CO2 + CoA (RHEA:87635)
